# Tranylcypromine
KEGG drug group DG00949

Class:
  Neuropsychiatric agent
  DG01568  MAO inhibitor
  DG01519  Non-selective monoamine oxidase inhibitor

Members:
  D08625  Tranylcypromine (INN)
  D00826  Tranylcypromine sulfate (USP)  <US>

Comment:
  ATC code: N06AF04
